cupric chloride
Metaphire posthuma, Comparative Toxicogenomics Database, MeSH C029892

Cupric chloride binds to protein:
- MT2 (PMID 18834958)
